Curated chemical-gene interactions, Comparative Toxicogenomics Database
Organism: Sus scrofa

Effects on cell and tissue processes:
- [deoxynivalenol affects regulation of cellular metabolic process] which results in decreased abundance of the compound, in Intestinal Mucosa, Cell Line (PMID 35307453)

Compound: adrenic acid (MeSH C011395)
